Automatic matches of the figure's words to Homo sapiens gene names (unchecked): EGF, EGFR, CDCP1, SPHK1, SRC, ATF2

Caption: Scheme for up-regulation of the PAI-1 gene by EGF in glioblastoma. In glioblastoma cells, binding of EGF to EGFR induces rapid phosphorylation of Src, which in turn results in phosphorylation and translocation of PKCδ into the membrane (likely recruited via an adaptor protein CDCP1). Phosphorylated PKCδ activates SphK1, which subsequently translocates to the membrane. The translocation of SphK1 can be efficiently blocked by both Src and PKC inhibitors (PP2 and Gö6983, respectively), and siRNA to PKCδ. Activation of SphK1 is indispensable for both EGFinduced c-jun phosphorylation and PAI-1 activation but not for ATF-2 phosphorylation. Depletion of either SphK1 or PKCδ expression blocks EGFactivated PAI-1 expression and c-jun activation. However, this depletion has no effect on ATF-2 phosphorylation. Phosphorylated c-jun and independently activated ATF-2 may activate PAI-1 expression by binding to the regulatory elements located within 17 Alu elements in the 5′ flanking region of the PAI-1 gene.
Paper: EGF regulates plasminogen activator inhibitor-1 (PAI-1) by a pathway involving c-Src, PKCδ, and sphingosine kinase 1 in glioblastoma cells. Barbara S. Paugh, et al. FASEB J. ;22(2):455-465. PMC2752832, Figure 7
Pathway figure: Scheme for up-regulation of the PAI-1 gene by EGF in glioblastoma
